Reaction class: C8x-C8y:N4x+*+*-*+C8y+C8y:N5x-N5x; N4x-N4y:C8x+*+*-*+C1b+C8y:C8y-C8y
KEGG reaction class RC00593 (atom-type changes at the reaction centre, the different atoms and the matched atoms)

## Substrate-product pairs
Riboflavin / Dimethylbenzimidazole

## Reactions
Dimethylbenzimidazole <=> Riboflavin (R01734)
